Ortholog: meromycolic acid (3R)-3-hydroxyacyl-[acyl-carrier protein] dehydratase HadB
KEGG ortholog K27072
Symbol: hadB
EC: 4.2.1.-

Reactions catalysed:
* Long-chain (3R)-3-hydroxyacyl-[acyl-carrier protein] <=> Long-chain trans-2-enoyl-[acyl-carrier protein] + H2O (R13260)
* Very-long-chain (3R)-3-hydroxyacyl-[acyl-carrier protein] <=> Very-long-chain trans-2-enoyl-[acyl-carrier protein] + H2O (R13264)
* Ultra-long-chain mono-unsaturated (3R)-3-hydroxyacyl-[acyl-carrier protein] <=> Ultra-long-chain mono-unsaturated trans-2-enoyl-[acyl-carrier protein] + H2O (R13268)
* Ultra-long-chain di-unsaturated (3R)-3-hydroxyacyl-[acyl-carrier protein] <=> Ultra-long-chain di-unsaturated trans-2-enoyl-[acyl-carrier protein] + H2O (R13272)

Pathways:
* Mycolic acid biosynthesis (map00074)
* Metabolic pathways (map01100)
* Biosynthesis of secondary metabolites (map01110)

Modules:
* Meromycolic acid biosynthesis, initiation and elongation FAS II (KasA) (M00885)
* Meromycolic acid biosynthesis, initiation and elongation FAS II (KasA and KasB) (M00886)

Functional classification:
* KEGG Orthology (KO) > Brite Hierarchies > Protein families: metabolism > Lipid biosynthesis proteins
* Lipid biosynthesis proteins > Fatty acid synthase > Component type

Genes in model organisms:
* Mycobacterium tuberculosis H37Rv: hadB

Cross-references:
* COG: COG2030

References:
* Sacco E et al. The missing piece of the type II fatty acid synthase system from Mycobacterium tuberculosis. Proc Natl Acad Sci U S A 104:14628-33 (2007) doi:10.1073/pnas.0704132104
